Reaction: (S)-2-Chloro-1-phenylethanol <-> HCl + Styrene oxide (SABIO-RK)

Agrobacterium tumefaciens: In C-halide compounds (EC 3.8.1), hheC (Q93D82). Source: Kinetic mechanism and enantioselectivity of halohydrin dehalogenase from Agrobacterium radiobacter (PMID 12731879).
  - (S)-2-Chloro-1-phenylethanol => HCl + Styrene oxide; rate law Michaelis-Menten; recombinant; pH 7.5, 30 °C; kcat/Km((S)-2-Chloro-1-phenylethanol) 520 M^-1 s^-1, Km((S)-2-Chloro-1-phenylethanol) 0.0042 M, kcat 2.2 s^-1